Nmrk1, nicotinamide riboside kinase 1 (Mus musculus)
====================================================

Lipid-related gene in the LIPID MAPS Proteome Database (LMP004641). Gene ID 225994. UniProt Q91W63.

Synonyms: AA408380; D630020N23Rik; Nrk1
Alternate names: nicotinamide riboside kinase 1; NRK 1; RNK 1; nmR-K 1; ribosylnicotinamide kinase 1; ribosylnicotinic acid kinase 1; nicotinic acid riboside kinase 1
Map Location: 19 B 19
EC Number: 2.7.1.22
Catalytic Activity: ATP + 1-(beta-D-ribofuranosyl)-nicotinamide = ADP + beta-nicotinamide D-ribonucleotide.
Catalytic Activity: ATP + beta-D-ribosylnicotinate = ADP + nicotinate beta-D-ribonucleotide.
Function: Catalyzes the phosphorylation of nicotinamide riboside (NR) and nicotinic acid riboside (NaR) to form nicotinamide mononucleotide (NMN) and nicotinic acid mononucleotide (NaMN). {ECO:0000250}.
Pathway: Cofactor biosynthesis; NAD(+) biosynthesis.
Similarity: Belongs to the uridine kinase family. NRK subfamily. {ECO:0000305}.
Subunit: Monomer. {ECO:0000250}.
KEGG pathways: Metabolic pathways; Nicotinate and nicotinamide metabolism
BioCyc pathways: purine and pyrimidine metabolism; salvage pathways of pyrimidine ribonucleotides
GO function: ATP binding (IEA); metal ion binding (IEA)
GO process: athwayPNAD biosynthetic process (IEA)
GO component: Fribosylnicotinamide kinase activity (IEA)
Domains: P-loop containing nucleoside triphosphate hydrolase